KDM2B
Organism: Homo sapiens
Identifier: Q8NHM5
Protein name: Lysine-specific demethylase 2B

Regulation collected from pathway and interaction resources:
- EPAS1 (Endothelial PAS domain-containing protein 1) induces transcription of KDM2B [SIGNOR; PMID 32938217]
- HIF1A (Hypoxia-inducible factor 1-alpha) induces transcription of KDM2B [SIGNOR; PMID 32938217]
- Binding partners, no direction known: BCOR [HINT, IntAct; PMID 16943429, 26496610]; H3C3 [BioGRID, HINT; PMID 17994099, 22825849, 31531877]; SKP1 [HINT, IntAct; PMID 16943429, 27568929, 30033217, 32628469, 33692209, 33961781]

Intercellular roles and location: intracellular, receptor